MNXR112584: R09147

Reaction: trichloroethene = trichloroepoxyethane
Not balanced or not checked.
Compounds:
- trichloroethene (MNXM1198; chebi:16602), C2HCl3, charge 0, SMILES ClC=C(Cl)Cl
- trichloroepoxyethane (MNXM3722; chebi:28888), C2HCl3O, charge 0, SMILES ClC1OC1(Cl)Cl
EC numbers: 1.14.-.-

The same reaction in each source database:
- KEGG R09147: Trichloroethene <=> TCE epoxide
- ModelSEED rxn16009 (R09147): TCE = TCE epoxide
